A tailoring enzyme of natural product biosynthesis.

Organism: Annulohypoxylon truncatum
Cluster: trichobrasilenol, xylarenic acid B, brasilane A, brasilane F (MIBiG BGC0002260)

Reaction 1: glycosylation. Glycosylation
  C/C(CO)=C1/CC(C)(C)C[C@@H]2[C@@H]1CC[C@@H]2C => CC(=O)N[C@H]1C(OCC(C)=C2CC(C)(C)C[C@@H]3[C@@H]2CC[C@@H]3C)O[C@H](CO)[C@@H](O)[C@@H]1O (Brasilane A formation)
  reaction SMARTS: [#6:1]-[#6:2](-[#6:15]-[#8:16])=[#6:3]1-[#6:14]-[#6@:11](-[#6:13])(\[#6:12])-[#6:10]/[#6@@:9]2-[#6@@:4]-1\[#6:5]-[#6:6]-[#6@@:7]-2/[#6:8]>>[#6:1]-[#6:2](-[#6:15]-[#8:16]-[#6]1-[#8]-[#6@](\[#6]-[#8])-[#6@@](/[#8])-[#6@](\[#8])-[#6@]-1/[#7]-[#6](=[#8])-[#6])=[#6:3]1-[#6:14]-[#6@:11](-[#6:12])(\[#6:13])-[#6:10]/[#6@@:9]2-[#6@@:4]-1\[#6:5]-[#6:6]-[#6@@:7]-2/[#6:8]
  evidence: Heterologous expression, In vitro assay; doi:10.1039/D0CC03950K

References: doi:10.1039/D0CC03950K

The enzyme is BraB, Glycosyltransferase (MITE MITE0000202; uniprot P9WER1, genpept QOE88884.1).